dTDP-4-dehydro-6-deoxy-alpha-D-gulose 4-ketoreductase
KEGG ortholog K13313
Symbol: tylD, gerKI, mydI
EC: 1.1.1.364

Reactions catalysed
  dTDP-6-deoxy-D-allose + NAD+ <=> dTDP-4-oxo-6-deoxy-D-allose + NADH + H+ (R06438)
  dTDP-6-deoxy-D-allose + NADP+ <=> dTDP-4-oxo-6-deoxy-D-allose + NADPH + H+ (R10573)

Pathways
  Polyketide sugar unit biosynthesis (map00523)
  Metabolic pathways (map01100)
  Biosynthesis of secondary metabolites (map01110)
  Biosynthesis of nucleotide sugars (map01250)

Modules
  dTDP-6-deoxy-D-allose biosynthesis (M00794)

Functional classification
  Enzymes > 1. Oxidoreductases > 1.1  Acting on the CH-OH group of donors > 1.1.1  With NAD+ or NADP+ as acceptor > 1.1.1.364  dTDP-4-dehydro-6-deoxy-alpha-D-gulose 4-ketoreductase

References
  Fouces R et al. The tylosin biosynthetic cluster from Streptomyces fradiae: genetic organization of the left region. Microbiology 145 ( Pt 4):855-68 (1999) PMID:10220165 [tylD]
  Anzai Y et al. Organization of the biosynthetic gene cluster for the polyketide macrolide mycinamicin in Micromonospora griseorubida. FEMS Microbiol Lett 218:135-41 (2003) PMID:12583909 [mydI]
  Thuy TT et al. Biosynthesis of dTDP-6-deoxy-beta-D-allose, biochemical characterization of dTDP-4-keto-6-deoxyglucose reductase (GerKI) from Streptomyces sp. KCTC 0041BP. Glycobiology 17:119-26 (2007) PMID:17053005 [gerKI]
